Pathway: CTP biosynthesis via de novo pathway
Organism: Shewanella frigidimarina (strain NCIMB 400)

Class: Pyrimidine metabolism

Sub-pathway: UDP from UMP (UMPK route)
Step 1 of 1: Uridylate kinase, gene pyrH (Sfri_1272), UniProt Q085E0, EC 2.7.4.22
  UMP + ATP = UDP + ADP [RHEA:24400]
  Regulation: Allosterically activated by GTP. Inhibited by UTP.
  Location: Cytoplasm
  Evidence for the pathway: by sequence model

Sub-pathway: CTP from UDP
Step 2 of 2: CTP synthase, gene pyrG (Sfri_1051), UniProt Q086B1, EC 6.3.4.2
  UTP + L-glutamine + ATP + H2O = CTP + L-glutamate + ADP + phosphate + 2 H(+) [RHEA:26426]
  L-glutamine + H2O = L-glutamate + NH4(+) [RHEA:15889]
  UTP + NH4(+) + ATP = CTP + ADP + phosphate + 2 H(+) [RHEA:16597]
  Regulation: Allosterically activated by GTP, when glutamine is the substrate; GTP has no effect on the reaction when ammonia is the substrate. The allosteric effector GTP functions by stabilizing the protein conformation that binds the tetrahedral intermediate(s) formed during glutamine hydrolysis. Inhibited by the product CTP, via allosteric rather than competitive inhibition.
  Evidence for the pathway: by sequence model
